Activation, PPARα leads to Decrease, Steroidogenic acute regulatory protein (STAR)
Key event relationship 369, AOP-Wiki
Upstream event: Activation, PPARα
Downstream event: Decrease, Steroidogenic acute regulatory protein (STAR)

Taxa (evidence): rat (high), mouse (moderate), human (low)

Part of:
- PPARα activation in utero leading to impaired fertility in males (AOP 18)

Description:
The direct link of PPARα in regulation of the cholesterol transport in mitochondria and hormone synthesis derives from studies demonstrating that PPARα may act as indirect transrepressor of the key steroidogenic factor-1 (SF-1) (S. Plummer et al. 2007), (S. M. Plummer et al. 2013). SF-1 is a transcription factor essential for expression of genes involved in steroidogenesis (including Steroidogenic acute regulatory protein (StAR)).

Biological plausibility:
The PPARα is expressed in foetal rat Leydig cells (Boberg et al. 2008), (S. M. Plummer et al. 2013) and in adult rat Leydig cells (Schultz et al. 1999). Recent studies have shown that foetal testes contained PPARα protein–binding peaks in CYP11a, StAR, and CYP17a regulatory regions (S. M. Plummer et al. 2013). Binding of PPARα to promoter of steroidogenic gene occurs at binding sites different from those of SF-1, indicating that PPARα may be an indirect repressor of SF1 binding. Moreover, it is possible that PPARα could act via sequestration of the shared coactivator CBP (S. M. Plummer et al. 2013). PPARα and SF-1 share a common coactivator, CREB-binding protein (CBP), which is present in limited concentrations (McCampbell 2000). Binding of CBP to PPARα could therefore starve SF-1 from a cofactor essential for its transactivation functions. SF-1 controls transcription of the StAR gene (Sugawara et al. 1996). Steroidogenic acute regulatory (StAR) protein plays a critical role in the movement of cholesterol from the outer to the inner mitochondrial membrane (Stocco 2001). Hence, it seems likely that the ability of PPARα to interfere with SF-1 binding/transactivation caused by exposure to chemicals (e.g. phthalates) could affect the StAR expression and the cholesterol transport in mitochondria.

Empirical evidence:
PPARα agonists can suppress Leydig cell steroidogenesis (Gazouli 2002), and downregulate steroidogenic genes including StAR (Borch et al. 2006), (Lehmann et al. 2004), (Liu et al. 2005), for details see Table 1. Moreover, PPARα agonists, which do not directly transrepress the StAR promoter, have been found to downregulate the expression of this gene in steroidogenic tissues (in mice ovaries) (Toda et al. 2003).
Compound | species | KE: PPARα, Activation | KE: StAR, Decrease
Phthalate (MBzP ) | human | EC50 = 30 μM human (Hurst and Waxman 2003) | n.a.
Phthalate (DBP) | rodent | EC50 = 21 μM MBzP EC50 = 63 μM (Hurst and Waxman 2003) MBuP | LOEC=50 mg/kg/day (Borch et al. 2006) (Lehmann et al. 2004), (Shultz 2001)
Phthalate (MEHP) | rodent | LOEC=30 μM (Bility et al. 2004) | LOEC=300 mg/kg/day (Borch et al. 2006)
Phthalate (MEHP) | human | Ki=15 µM (Lapinskas et al. 2005) EC50 = 3.2 μM (Hurst and Waxman 2003) | n.a.
Phthalate (DiBP) | rat | LOEC=600 mg/kg/day, decrease of PPARα mRNA, at GD 19 and 21 in testes of foetuses (Boberg et al. 2008) | LOEC=600 mg/kg/day, decrease of StAR mRNA at GD 19 and 21 in testes of foetuses (Boberg et al. 2008)
Econazole | rodent | AC50=0.0729 μM (ToxCastTM Data) | LOEC=25 μM, mouse MA-10 Leydig tumor cell line, Decrease in StAR activity and/or expression (Walsh, Kuratko, and Stocco 2000)
Perfluorooctanoate (PFOA) | mice | 3T3-L1 cells transfected with human, mouse and rat PPARα (Vanden Heuvel et al. 2006) | LOEC= 5.0 mg/kg/day mRNA StAR decrease in the testis of wild-type mice, LOEC=1.0 mg/kg/day mRNA StAR decrease in testis of PPARα-humanized mice (not in the PPARα –null mice) (Li et al. 2011)
Fenofibrate | mice | PPAR agonist Increase PPARα protein (Toda et al. 2003). | Decrease of StAR (protein level, in mice ovaries) (Toda et al. 2003)
Table 1. Summary table for empirical support of KER. ED50 - half maximal effective concentration, LOEC-lowest observed effect concentration, Bis(2-ethylhexyl) phthalate (DEHP), Dibutyl phthalate (DBP), diisobutyl phthalate (DiBP), mono-sec-butyl phthalate (MBuP), n.a - not available.

Uncertainties and inconsistencies:
Uncertainties
PPARα was also shown to regulate Translator protein (TSPO), which is a mitochondrial outer membrane protein implicated in cholesterol import to the inner mitochondrial (for details see Relationship:370). Moreover, there is evidence that activated PPARα regulates the expression of enzymes involved in steroid metabolism (17β-hydroxysteroid dehydrogenase IV, 11β-hydroxysteroid dehydrogenase I, and 3β-hydroxysteroid dehydrogenase V (Hermanowski-Vosatka et al. 2000), (Corton et al. 1996), (Wong et al. 2002)).
Inconsistencies In utero rat exposure to the PPARα agonist Wy-14,643 did not reduce fetal testis steroidogenic gene expression or testosterone production (Hannas et al. 2012).

Taxonomic applicability:
See Table 1.

References:
Bility, Moses T, Jerry T Thompson, Richard H McKee, Raymond M David, John H Butala, John P Vanden Heuvel, and Jeffrey M Peters. 2004. “Activation of Mouse and Human Peroxisome Proliferator-Activated Receptors (PPARs) by Phthalate Monoesters.” Toxicological Sciences : An Official Journal of the Society of Toxicology 82 (1) (November): 170–82. doi:10.1093/toxsci/kfh253. http://www.ncbi.nlm.nih.gov/pubmed/15310864.
Boberg, Julie, Stine Metzdorff, Rasmus Wortziger, Marta Axelstad, Leon Brokken, Anne Marie Vinggaard, Majken Dalgaard, and Christine Nellemann. 2008. “Impact of Diisobutyl Phthalate and Other PPAR Agonists on Steroidogenesis and Plasma Insulin and Leptin Levels in Fetal Rats.” Toxicology 250 (2-3) (September 4): 75–81. doi:10.1016/j.tox.2008.05.020. http://www.ncbi.nlm.nih.gov/pubmed/18602967.
Borch, Julie, Stine Broeng Metzdorff, Anne Marie Vinggaard, Leon Brokken, and Majken Dalgaard. 2006. “Mechanisms Underlying the Anti-Androgenic Effects of Diethylhexyl Phthalate in Fetal Rat Testis.” Toxicology 223 (1-2) (June 1): 144–55. doi:10.1016/j.tox.2006.03.015. http://www.sciencedirect.com/science/article/pii/S0300483X0600165X.
Corton, JC, C Bocos, ES Moreno, A Merritt, DS Marsman, PJ Sausen, RC Cattley, and JA Gustafsson. 1996. “Rat 17 Beta-Hydroxysteroid Dehydrogenase Type IV Is a Novel Peroxisome Proliferator-Inducible Gene.” Mol. Pharmacol. 50 (5) (November 1): 1157–1166. http://molpharm.aspetjournals.org/content/50/5/1157.abstract?ijkey=a767a7a5a99dd83cc9fe3e4b601372c7ea4caa62&keytype2=tf_ipsecsha.
Gazouli, M. 2002. “Effect of Peroxisome Proliferators on Leydig Cell Peripheral-Type Benzodiazepine Receptor Gene Expression, Hormone-Stimulated Cholesterol Transport, and Steroidogenesis: Role of the Peroxisome Proliferator-Activator Receptor .” Endocrinology 143 (7) (July 1): 2571–2583. doi:10.1210/en.143.7.2571. http://endo.endojournals.org/content/143/7/2571.
Hannas, Bethany R, Christy S Lambright, Johnathan Furr, Nicola Evans, Paul M D Foster, Earl L Gray, and Vickie S Wilson. 2012. “Genomic Biomarkers of Phthalate-Induced Male Reproductive Developmental Toxicity: A Targeted RT-PCR Array Approach for Defining Relative Potency.” Toxicological Sciences : An Official Journal of the Society of Toxicology 125 (2) (February): 544–57. doi:10.1093/toxsci/kfr315. http://www.pubmedcentral.nih.gov/articlerender.fcgi?artid=3262859&tool=pmcentrez&rendertype=abstract.
Hermanowski-Vosatka, A, D Gerhold, S S Mundt, V A Loving, M Lu, Y Chen, A Elbrecht, et al. 2000. “PPARalpha Agonists Reduce 11beta-Hydroxysteroid Dehydrogenase Type 1 in the Liver.” Biochemical and Biophysical Research Communications 279 (2) (December 20): 330–6. doi:10.1006/bbrc.2000.3966. http://www.ncbi.nlm.nih.gov/pubmed/11118287.
Hurst, Christopher H, and David J Waxman. 2003. “Activation of PPARalpha and PPARgamma by Environmental Phthalate Monoesters.” Toxicological Sciences : An Official Journal of the Society of Toxicology 74 (2) (August): 297–308. doi:10.1093/toxsci/kfg145. http://www.ncbi.nlm.nih.gov/pubmed/12805656.
Lapinskas, Paula J., Sherri Brown, Lisa M. Leesnitzer, Steven Blanchard, Cyndi Swanson, Russell C. Cattley, and J. Christopher Corton. 2005. “Role of PPARα in Mediating the Effects of Phthalates and Metabolites in the Liver.” Toxicology 207 (1): 149–163. http://www.sciencedirect.com/science/article/pii/S0300483X04005633.
Lehmann, Kim P, Suzanne Phillips, Madhabananda Sar, Paul M D Foster, and Kevin W Gaido. 2004. “Dose-Dependent Alterations in Gene Expression and Testosterone Synthesis in the Fetal Testes of Male Rats Exposed to Di (n-Butyl) Phthalate.” Toxicological Sciences : An Official Journal of the Society of Toxicology 81 (1) (September 1): 60–8. doi:10.1093/toxsci/kfh169. http://toxsci.oxfordjournals.org/content/81/1/60.abstract?ijkey=99364980d6548f969a82406deb6600873a38be36&keytype2=tf_ipsecsha.
Li, Yufei, Doni Hikmat Ramdhan, Hisao Naito, Nozomi Yamagishi, Yuki Ito, Yumi Hayashi, Yukie Yanagiba, et al. 2011. “Ammonium Perfluorooctanoate May Cause Testosterone Reduction by Adversely Affecting Testis in Relation to PPARα.” Toxicology Letters 205 (3) (September 10): 265–72. doi:10.1016/j.toxlet.2011.06.015. http://www.ncbi.nlm.nih.gov/pubmed/21712084.
Liu, Kejun, Kim P Lehmann, Madhabananda Sar, S Stanley Young, and Kevin W Gaido. 2005. “Gene Expression Profiling Following in Utero Exposure to Phthalate Esters Reveals New Gene Targets in the Etiology of Testicular Dysgenesis.” Biology of Reproduction 73 (1) (July): 180–92. doi:10.1095/biolreprod.104.039404. http://www.ncbi.nlm.nih.gov/pubmed/15728792.
McCampbell, A. 2000. “CREB-Binding Protein Sequestration by Expanded Polyglutamine.” Human Molecular Genetics 9 (14) (September 1): 2197–2202. doi:10.1093/hmg/9.14.2197. http://hmg.oxfordjournals.org/content/9/14/2197.abstract?ijkey=c35580e57df64d1fc98fb242bf4ed19362a4a3ce&keytype2=tf_ipsecsha.
Plummer, Simon M, Dhritiman Dan, Joanne Quinney, Nina Hallmark, Richard D Phillips, Michael Millar, Sheila Macpherson, and Clifford R Elcombe. 2013. “Identification of Transcription Factors and Coactivators Affected by Dibutylphthalate Interactions in Fetal Rat Testes.” Toxicological Sciences : An Official Journal of the Society of Toxicology 132 (2) (April): 443–57. doi:10.1093/toxsci/kft016. http://www.ncbi.nlm.nih.gov/pubmed/23358192.
Plummer, Simon, Richard M Sharpe, Nina Hallmark, Isobel Kim Mahood, and Cliff Elcombe. 2007. “Time-Dependent and Compartment-Specific Effects of in Utero Exposure to Di(n-Butyl) Phthalate on Gene/protein Expression in the Fetal Rat Testis as Revealed by Transcription Profiling and Laser Capture Microdissection.” Toxicological Sciences : An Official Journal of the Society of Toxicology 97 (2) (June 1): 520–32. doi:10.1093/toxsci/kfm062. http://www.ncbi.nlm.nih.gov/pubmed/17379624.
Schultz, R, W Yan, J Toppari, A Völkl, J A Gustafsson, and M Pelto-Huikko. 1999. “Expression of Peroxisome Proliferator-Activated Receptor Alpha Messenger Ribonucleic Acid and Protein in Human and Rat Testis.” Endocrinology 140 (7) (July): 2968–75. doi:10.1210/endo.140.7.6858. http://www.ncbi.nlm.nih.gov/pubmed/10385388.
Shultz, V. D. 2001. “Altered Gene Profiles in Fetal Rat Testes after in Utero Exposure to Di(n-Butyl) Phthalate.” Toxicological Sciences 64 (2) (December 1): 233–242. doi:10.1093/toxsci/64.2.233. http://toxsci.oxfordjournals.org/content/64/2/233.abstract?ijkey=b8af27acfe10695847a4e8a9b568882405d071ae&keytype2=tf_ipsecsha. Stocco, D M. 2001. “StAR Protein and the Regulation of Steroid Hormone Biosynthesis.” Annual Review of Physiology 63 (January): 193–213. doi:10.1146/annurev.physiol.63.1.193. http://www.ncbi.nlm.nih.gov/pubmed/11181954.
Sugawara, T, J A Holt, M Kiriakidou, and J F Strauss. 1996. “Steroidogenic Factor 1-Dependent Promoter Activity of the Human Steroidogenic Acute Regulatory Protein (StAR) Gene.” Biochemistry 35 (28) (July 16): 9052–9. doi:10.1021/bi960057r. http://www.ncbi.nlm.nih.gov/pubmed/8703908.
Toda, Katsumi, Teruhiko Okada, Chisata Miyaura, and Toshiji Saibara. 2003. “Fenofibrate, a Ligand for PPARalpha, Inhibits Aromatase Cytochrome P450 Expression in the Ovary of Mouse.” Journal of Lipid Research 44 (2) (February): 265–70. doi:10.1194/jlr.M200327-JLR200. http://www.ncbi.nlm.nih.gov/pubmed/12576508. ToxCastTM Data. “ToxCastTM Data.” US Environmental Protection Agency. http://www.epa.gov/ncct/toxcast/data.html.
Vanden Heuvel, John P, Jerry T Thompson, Steven R Frame, and Peter J Gillies. 2006. “Differential Activation of Nuclear Receptors by Perfluorinated Fatty Acid Analogs and Natural Fatty Acids: A Comparison of Human, Mouse, and Rat Peroxisome Proliferator-Activated Receptor-Alpha, -Beta, and -Gamma, Liver X Receptor-Beta, and Retinoid X Rec.” Toxicological Sciences : An Official Journal of the Society of Toxicology 92 (2) (August): 476–89. doi:10.1093/toxsci/kfl014. http://www.ncbi.nlm.nih.gov/pubmed/16731579.
Walsh, L P, C N Kuratko, and D M Stocco. 2000. “Econazole and Miconazole Inhibit Steroidogenesis and Disrupt Steroidogenic Acute Regulatory (StAR) Protein Expression Post-Transcriptionally.” The Journal of Steroid Biochemistry and Molecular Biology 75 (4-5) (December 31): 229–36. http://www.ncbi.nlm.nih.gov/pubmed/11282276.
Wong, Jean S, Xiaoqin Ye, Christy R Muhlenkamp, and Sarjeet S Gill. 2002. “Effect of a Peroxisome Proliferator on 3 Beta-Hydroxysteroid Dehydrogenase.” Biochemical and Biophysical Research Communications 293 (1) (April 26): 549–53. doi:10.1016/S0006-291X(02)00235-8. http://www.ncbi.nlm.nih.gov/pubmed/12054636.